Organism: Serratia proteamaculans (strain 568)

Sub-pathway: precorrin-2 from uroporphyrinogen III
Step 1 of 1: Siroheme synthase 1, gene cysG1 (Spro_0817), UniProt A8G9Y3, EC 2.1.1.107, 1.3.1.76, 4.99.1.4
  uroporphyrinogen III + 2 S-adenosyl-L-methionine = precorrin-2 + 2 S-adenosyl-L-homocysteine + H(+) [RHEA:32459]
  precorrin-2 + NAD(+) = sirohydrochlorin + NADH + 2 H(+) [RHEA:15613]
  siroheme + 2 H(+) = sirohydrochlorin + Fe(2+) [RHEA:24360]
  Evidence for the pathway: by sequence model
Step 1 of 1: Siroheme synthase 2, gene cysG2 (Spro_4598), UniProt A8GKQ1, EC 2.1.1.107, 1.3.1.76, 4.99.1.4
  uroporphyrinogen III + 2 S-adenosyl-L-methionine = precorrin-2 + 2 S-adenosyl-L-homocysteine + H(+) [RHEA:32459]
  precorrin-2 + NAD(+) = sirohydrochlorin + NADH + 2 H(+) [RHEA:15613]
  siroheme + 2 H(+) = sirohydrochlorin + Fe(2+) [RHEA:24360]
  Evidence for the pathway: by sequence model

Sub-pathway: sirohydrochlorin from precorrin-2
Step 1 of 1: Siroheme synthase 1, gene cysG1 (Spro_0817), UniProt A8G9Y3, EC 2.1.1.107, 1.3.1.76, 4.99.1.4
  uroporphyrinogen III + 2 S-adenosyl-L-methionine = precorrin-2 + 2 S-adenosyl-L-homocysteine + H(+) [RHEA:32459]
  precorrin-2 + NAD(+) = sirohydrochlorin + NADH + 2 H(+) [RHEA:15613]
  siroheme + 2 H(+) = sirohydrochlorin + Fe(2+) [RHEA:24360]
  Evidence for the pathway: by sequence model
Step 1 of 1: Siroheme synthase 2, gene cysG2 (Spro_4598), UniProt A8GKQ1, EC 2.1.1.107, 1.3.1.76, 4.99.1.4
  uroporphyrinogen III + 2 S-adenosyl-L-methionine = precorrin-2 + 2 S-adenosyl-L-homocysteine + H(+) [RHEA:32459]
  precorrin-2 + NAD(+) = sirohydrochlorin + NADH + 2 H(+) [RHEA:15613]
  siroheme + 2 H(+) = sirohydrochlorin + Fe(2+) [RHEA:24360]
  Evidence for the pathway: by sequence model

Pathway: adenosylcobalamin biosynthesis (cofactor biosynthesis) in Serratia proteamaculans (strain 568).
